mir430c-18 (ZFIN:ZDB-MIRNAG-090929-230)
Organism: Danio rerio
Type: Gene Ontology causal activity model

Annotated activities:
- dre-mir-430c-18 acts causally upstream of or within ventricular system development [PMID 20448148]